Kinetic measurements of one enzymatic reaction
Escherichia coli: gentamicin 3'-N-acetyltransferase (EC 2.3.1.60). Source: Substrate specificity and structure-activity relationships of gentamicin acetyltransferase I. The dependence of antibiotic resistance (PMID 681328).
  - forward direction; rate law Michaelis-Menten; pH 7.8, 25 °C; kcat/Km(Gentamicin B) 2.9e+05 ± 2e+04 M^-1 s^-1, Vmax 2.667e-05 ± 1.667e-06 katal g^-1, concentration(Acetyl-CoA) 6e-05 M, Km(Gentamicin B) 5e-06 ± 4e-07 M

Reaction: Acetyl-CoA + Gentamicin B <-> Coenzyme A + N3'-Acetylgentamicin B (SABIO-RK)